Regulation mechanisms of KCC2 in mature neurons
Neuronal K+-Cl- cotransporter KCC2 as a promising drug target for epilepsy treatment. Erin McMoneagle, et al. Acta Pharmacol Sin. 2023 Sep 13;45(1):NA. PMC10770335, F3

a BDNF-TrkB Signaling: Binding of BDNF to its TrkB receptor leads to autophosphorylation of tyrosine residues within the receptor. This creates docking sites for the adaptor protein Shc and phospholipase Cγ (PLCγ), activating second messengers that stimulate a downstream cascade, resulting in the phosphorylation and activation of CREB. CREB binds to the transcriptional machinery within the nucleus to control gene expression, leading to reduced KCC2 gene transcription in mature neurons. b WNK-SPAK/OSR1 Signaling: WNK-SPAK/OSR1 signaling regulates the activity of NKCC1 and KCC2 through phosphorylation. WNK phosphorylates and activates SPAK/OSR1. The activated WNK-SPAK/OSR1 signaling pathway phosphorylates NKCC1 at Thr203, Thr207, and Thr212 and KCC2 at Thr906 and Thr1007 residues, resulting in their activation and inhibition, respectively. WNK1 collaborates with TGF-β and Smad2 in KCC2 expression and phosphorylation at Thr1007. c PKC and PP1 Regulation: PKC and PP1 have reciprocal roles in regulating KCC2 activity. PKC phosphorylates KCC2 at the Ser940 residue, stabilizing it at the neuronal cell surface membrane. Conversely, PP1, which is activated by high NMDA receptor activity, stimulates the internalization of KCC2, consequently reducing neuronal KCC2 activity. The diagram was created using BioRender.com. BDNF brain-derived neurotrophic factor, TrkB tropomyosin-related kinase receptor type B, PLCγ phospholipase C gamma 1, CREB cAMP response element-binding protein, NKCC1 Na+-K+-Cl- cotransporter 1, KCC2 K+-Cl- cotransporter 2, WNK With-No-Lysine (K) kinases, SPAK SPS1-related proline/alanine-rich kinase, OSR1 oxidative stress-responsive kinase 1, TGF-β2 transforming growth factor beta 2, PKC protein kinase C, PP1 protein phosphatase 1, and NMDA N-Nitrosodimethylamine.

Candidate Homo sapiens genes, from OCR of the figure and alias matching: BDNF, PLCG1, OSR1, SMAD2
